Pathway figure: Regulatory network of pyroptosis in vascular calcification (VC)
Paper: Comprehensive Review of Mechanisms and Translational Perspectives on Programmed Cell Death in Vascular Calcification. Yiyang Cao, et al. Biomolecules. 2025 Dec;15(12). PMC12730727, F6
Candidate Homo sapiens genes, from OCR of the figure and alias matching: AIM2, NLRP3, GSDME, GSDMD, IL18, RUNX2

Caption: The regulatory network of pyroptosis in vascular calcification (VC). Pyroptosis is an inflammatory lytic cell death initiated by multiple convergence points: the canonical pathway, the incomplete pyroptosis pathway, and a distinct non-canonical pathway. All three cascades culminate in the cleavage of a gasdermin family protein, generating pore-forming fragments that induce cell lysis and the release of copious inflammatory cytokines. Pyroptosis directly drives VC through the downstream pathway: pore formation and pro-calcific factor release. Activated inflammatory caspases cleave GSDMD/GSDME, generating N-terminal fragments that oligomerize to form plasma membrane pores. This leads to the release of mature IL-1β and IL-18, which act directly on vascular smooth muscle cells (VSMCs), activating signaling pathways that directly upregulate the expression of key osteogenic master genes such as Runx2, thereby initiating the calcification program
